Reaction: NADH + But-2-enoyl-[acyl-carrier protein] = Butyryl-[acp] + NAD(+)
Not balanced or not checked.
Compounds:
- NADH (MNXM10; chebi:57945), C21H27N7O14P2, charge -2, SMILES NC(=O)C1=CN([C@@H]2O[C@H](COP(=O)([O-])OP(=O)([O-])OC[C@H]3O[C@@H](N4C=NC5=C4N=CN=C5N)[C@H](O)[C@@H]3O)[C@@H](O)[C@H]2O)C=CC1
- But-2-enoyl-[acyl-carrier protein] (MNXM744119; sabiorkM:7177), C4H5OS*, charge 0, SMILES [*]SC(=O)C=CC
- Butyryl-[acp] (MNXM728732; chebi:3247), C4H7OS*, charge 0, SMILES [*]SC(=O)CCC
- NAD(+) (MNXM8; chebi:57540), C21H26N7O14P2, charge -1, SMILES NC(=O)C1=CC=C[N+]([C@@H]2O[C@H](COP(=O)([O-])OP(=O)([O-])OC[C@H]3O[C@@H](N4C=NC5=C4N=CN=C5N)[C@H](O)[C@@H]3O)[C@@H](O)[C@H]2O)=C1

The same reaction in each source database:
- SABIO-RK: NAD+ + Butyryl-[acp] = NADH + H+ + But-2-enoyl-[acyl-carrier protein]

Names: enoyl-[acyl-carrier-protein] reductase (NADH)
EC numbers: 1.3.1.9 (enoyl-[acyl-carrier-protein] reductase (NADH))
Source identifiers: SABIO-RK 4116
MetaNetX MNXR173043
